Curated chemical-gene interactions, Comparative Toxicogenomics Database (part 2 of 2)
Organism: Mesocricetus auratus

- Ellagic Acid inhibits the reaction [the compound results in increased expression of TGFBR2 protein] (PMID 22485181)
- chlorophyllin inhibits the reaction [the compound results in increased expression of TIMP2 mRNA] (PMID 22485181)
- chlorophyllin inhibits the reaction [the compound results in increased expression of TIMP2 protein] (PMID 22485181)
- Ellagic Acid inhibits the reaction [the compound results in increased expression of TIMP2 protein] (PMID 22485181)
- Quercetin inhibits the reaction [the compound results in decreased expression of TIMP2 mRNA] (PMID 21294050)
- Quercetin inhibits the reaction [the compound results in decreased expression of TIMP2 protein] (PMID 21294050)
- gingerol inhibits the reaction [the compound results in increased expression of TNF protein] (PMID 33347680)
- Quercetin inhibits the reaction [the compound results in decreased expression of TP53 protein] (PMID 21294050)
- [chlorophyllin co-treated with the compound] results in increased expression of TTC39B mRNA (PMID 22485181)
- geraniol inhibits the reaction [the compound results in increased expression of VEGFA protein] (PMID 22729742)
- Quercetin inhibits the reaction [the compound results in increased expression of VEGFA mRNA] (PMID 21294050)
- Quercetin inhibits the reaction [the compound results in increased expression of VEGFA protein] (PMID 21294050)
- Quercetin inhibits the reaction [the compound results in increased expression of XIAP mRNA] (PMID 22044346)
- [chlorophyllin co-treated with the compound] results in decreased expression of YWHAG mRNA (PMID 22485181)

Effects on cell and tissue processes:
- the compound affects cell morphogenesis, in Cheek (PMID 37840363)
- the compound affects cytochrome metabolic process, in Liver (PMID 37840363)
- the compound affects cytochrome metabolic process, in Cheek (PMID 37840363)
- usnic acid inhibits the reaction [the compound affects cytochrome metabolic process], in Liver (PMID 37840363)
- usnic acid inhibits the reaction [the compound affects cytochrome metabolic process], in Cheek (PMID 37840363)
- the compound results in increased detoxification, in Cheek, Mouth Mucosa (PMID 21801490)
- the compound results in increased detoxification, in Liver (PMID 21801490)
- geraniol inhibits the reaction [the compound results in increased detoxification], in Cheek, Mouth Mucosa (PMID 21801490)
- geraniol inhibits the reaction [the compound results in increased detoxification], in Liver (PMID 21801490)
- the compound affects glutathione metabolic process, in Plasma (PMID 21801490, 33347680, 35243731)
- the compound affects glutathione metabolic process, in Liver (PMID 21801490, 35243731, 37840363)
- the compound affects glutathione metabolic process, in Cheek, Mouth Mucosa (PMID 21801490)
- the compound affects glutathione metabolic process, in Cheek (PMID 33347680, 37840363)
- the compound affects glutathione metabolic process, in Mouth Mucosa (PMID 35243731)
- [the compound affects glutathione metabolic process] which results in decreased abundance of Glutathione, in Plasma (PMID 21801490, 33347680, 35243731)
- [the compound affects glutathione metabolic process] which results in decreased abundance of Glutathione, in Liver (PMID 21801490, 35243731, 37840363)
- [the compound affects glutathione metabolic process] which results in decreased abundance of Glutathione Disulfide, in Cheek, Mouth Mucosa (PMID 21801490)
- [the compound affects glutathione metabolic process] which results in increased abundance of Glutathione, in Cheek, Mouth Mucosa (PMID 21801490)
- [the compound affects glutathione metabolic process] which results in increased abundance of Glutathione, in Cheek (PMID 33347680, 37840363)
- [the compound affects glutathione metabolic process] which results in increased abundance of Glutathione, in Mouth Mucosa (PMID 35243731)
- Cisplatin inhibits the reaction [[the compound affects glutathione metabolic process] which results in decreased abundance of Glutathione], in Liver (PMID 35243731)
- Cisplatin inhibits the reaction [[the compound affects glutathione metabolic process] which results in decreased abundance of Glutathione], in Plasma (PMID 35243731)
- Cisplatin inhibits the reaction [[the compound affects glutathione metabolic process] which results in increased abundance of Glutathione], in Mouth Mucosa (PMID 35243731)
- geraniol inhibits the reaction [the compound affects glutathione metabolic process], in Plasma (PMID 21801490)
- geraniol inhibits the reaction [the compound affects glutathione metabolic process], in Liver (PMID 21801490)
- geraniol inhibits the reaction [the compound affects glutathione metabolic process], in Cheek, Mouth Mucosa (PMID 21801490)
- geraniol inhibits the reaction [[the compound affects glutathione metabolic process] which results in decreased abundance of Glutathione], in Plasma (PMID 21801490)
- geraniol inhibits the reaction [[the compound affects glutathione metabolic process] which results in decreased abundance of Glutathione], in Liver (PMID 21801490)
- geraniol inhibits the reaction [[the compound affects glutathione metabolic process] which results in decreased abundance of Glutathione Disulfide], in Cheek, Mouth Mucosa (PMID 21801490)
- geraniol inhibits the reaction [[the compound affects glutathione metabolic process] which results in increased abundance of Glutathione], in Cheek, Mouth Mucosa (PMID 21801490)
- gingerol inhibits the reaction [[the compound affects glutathione metabolic process] which results in decreased abundance of Glutathione], in Plasma (PMID 33347680)
- gingerol inhibits the reaction [[the compound affects glutathione metabolic process] which results in increased abundance of Glutathione], in Cheek (PMID 33347680)
- nerolidol inhibits the reaction [[the compound affects glutathione metabolic process] which results in decreased abundance of Glutathione], in Liver (PMID 35243731)
- nerolidol inhibits the reaction [[the compound affects glutathione metabolic process] which results in decreased abundance of Glutathione], in Plasma (PMID 35243731)
- nerolidol inhibits the reaction [[the compound affects glutathione metabolic process] which results in increased abundance of Glutathione], in Mouth Mucosa (PMID 35243731)
- usnic acid inhibits the reaction [[the compound affects glutathione metabolic process] which results in decreased abundance of Glutathione], in Plasma (PMID 37840363)
- usnic acid inhibits the reaction [[the compound affects glutathione metabolic process] which results in decreased abundance of Glutathione], in Liver (PMID 37840363)
- usnic acid inhibits the reaction [[the compound affects glutathione metabolic process] which results in increased abundance of Glutathione], in Cheek (PMID 37840363)
- the compound results in decreased glutathione peroxidase activity, in Plasma (PMID 33347680, 35243731, 37840363)
- the compound results in increased glutathione peroxidase activity, in Cheek (PMID 33347680, 37840363)
- the compound results in increased glutathione peroxidase activity, in Mouth Mucosa (PMID 35243731)
- Cisplatin inhibits the reaction [the compound results in decreased glutathione peroxidase activity], in Plasma (PMID 35243731)
- Cisplatin inhibits the reaction [the compound results in increased glutathione peroxidase activity], in Mouth Mucosa (PMID 35243731)
- gingerol inhibits the reaction [the compound results in decreased glutathione peroxidase activity], in Plasma (PMID 33347680)
- gingerol inhibits the reaction [the compound results in increased glutathione peroxidase activity], in Cheek (PMID 33347680)
- nerodilol inhibits the reaction [the compound results in decreased glutathione peroxidase activity], in Plasma (PMID 35243731)
- nerodilol inhibits the reaction [the compound results in increased glutathione peroxidase activity], in Mouth Mucosa (PMID 35243731)
- usnic acid inhibits the reaction [the compound results in decreased glutathione peroxidase activity], in Plasma (PMID 37840363)
- usnic acid inhibits the reaction [the compound results in increased glutathione peroxidase activity], in Cheek (PMID 37840363)
- the compound results in decreased glutathione transferase activity, in Liver (PMID 35243731)
- the compound results in increased glutathione transferase activity, in Mouth Mucosa (PMID 35243731)
- [the compound results in increased negative regulation of transferase activity] which results in decreased glutathione transferase activity, in Liver (PMID 21801490)
- [the compound results in increased positive regulation of transferase activity] which results in increased glutathione transferase activity, in Cheek, Mouth Mucosa (PMID 21801490)
- Cisplatin inhibits the reaction [the compound results in decreased glutathione transferase activity], in Liver (PMID 35243731)
- Cisplatin inhibits the reaction [the compound results in increased glutathione transferase activity], in Mouth Mucosa (PMID 35243731)
- geraniol inhibits the reaction [[the compound results in increased negative regulation of transferase activity] which results in decreased glutathione transferase activity], in Liver (PMID 21801490)
- geraniol inhibits the reaction [[the compound results in increased positive regulation of transferase activity] which results in increased glutathione transferase activity], in Cheek, Mouth Mucosa (PMID 21801490)
- nerodilol inhibits the reaction [the compound results in decreased glutathione transferase activity], in Liver (PMID 35243731)
- nerodilol inhibits the reaction [the compound results in increased glutathione transferase activity], in Mouth Mucosa (PMID 35243731)
- the compound affects L-ascorbic acid metabolic process, in Plasma (PMID 33347680, 35243731, 37840363)
- the compound affects L-ascorbic acid metabolic process, in Cheek (PMID 33347680)
- the compound affects L-ascorbic acid metabolic process, in Mouth Mucosa (PMID 35243731)
- [the compound affects L-ascorbic acid metabolic process] which results in decreased abundance of Ascorbic Acid, in Plasma (PMID 33347680, 35243731)
- [the compound affects L-ascorbic acid metabolic process] which results in increased abundance of Ascorbic Acid, in Cheek (PMID 33347680)
- [the compound affects L-ascorbic acid metabolic process] which results in increased abundance of Ascorbic Acid, in Mouth Mucosa (PMID 35243731)
- Cisplatin inhibits the reaction [[the compound affects L-ascorbic acid metabolic process] which results in decreased abundance of Ascorbic Acid], in Plasma (PMID 35243731)
- Cisplatin inhibits the reaction [[the compound affects L-ascorbic acid metabolic process] which results in increased abundance of Ascorbic Acid], in Mouth Mucosa (PMID 35243731)
- gingerol inhibits the reaction [[the compound affects L-ascorbic acid metabolic process] which results in decreased abundance of Ascorbic Acid], in Plasma (PMID 33347680)
- gingerol inhibits the reaction [[the compound affects L-ascorbic acid metabolic process] which results in increased abundance of Ascorbic Acid], in Cheek (PMID 33347680)
- nerolidol inhibits the reaction [[the compound affects L-ascorbic acid metabolic process] which results in decreased abundance of Ascorbic Acid], in Plasma (PMID 35243731)
- nerolidol inhibits the reaction [[the compound affects L-ascorbic acid metabolic process] which results in increased abundance of Ascorbic Acid], in Mouth Mucosa (PMID 35243731)
- usnic acid inhibits the reaction [the compound affects L-ascorbic acid metabolic process], in Plasma (PMID 37840363)
- the compound affects lipid catabolic process, in Plasma (PMID 33347680, 35243731)
- the compound affects lipid catabolic process, in Cheek (PMID 33347680)
- the compound affects lipid catabolic process, in Mouth Mucosa (PMID 35243731)
- [the compound affects lipid catabolic process] which results in decreased abundance of Lipid Peroxides, in Mouth Mucosa (PMID 35243731)
- [the compound affects lipid catabolic process] which results in increased abundance of Lipid Peroxides, in Plasma (PMID 35243731)
- [the compound affects lipid catabolic process] which results in increased abundance of Thiobarbituric Acid Reactive Substances, in Plasma (PMID 33347680, 35243731)
- [the compound affects lipid catabolic process] which results in increased abundance of Thiobarbituric Acid Reactive Substances, in Cheek (PMID 33347680)
- Cisplatin inhibits the reaction [[the compound affects lipid catabolic process] which results in decreased abundance of Lipid Peroxides], in Mouth Mucosa (PMID 35243731)
- Cisplatin inhibits the reaction [[the compound affects lipid catabolic process] which results in decreased abundance of Thiobarbituric Acid Reactive Substances], in Mouth Mucosa (PMID 35243731)
- gingerol inhibits the reaction [[the compound affects lipid catabolic process] which results in increased abundance of Thiobarbituric Acid Reactive Substances], in Plasma (PMID 33347680)
- gingerol inhibits the reaction [[the compound affects lipid catabolic process] which results in increased abundance of Thiobarbituric Acid Reactive Substances], in Cheek (PMID 33347680)
- nerolidol inhibits the reaction [[the compound affects lipid catabolic process] which results in decreased abundance of Lipid Peroxides], in Mouth Mucosa (PMID 35243731)
- nerolidol inhibits the reaction [[the compound affects lipid catabolic process] which results in decreased abundance of Thiobarbituric Acid Reactive Substances], in Mouth Mucosa (PMID 35243731)
- nerolidol inhibits the reaction [[the compound affects lipid catabolic process] which results in increased abundance of Lipid Peroxides], in Plasma (PMID 35243731)
- nerolidol inhibits the reaction [[the compound affects lipid catabolic process] which results in increased abundance of Thiobarbituric Acid Reactive Substances], in Plasma (PMID 35243731)
- the compound results in decreased lipid oxidation, in Cheek, Mouth Mucosa (PMID 21801490)
- the compound results in decreased lipid oxidation, in Cheek (PMID 37840363)
- [the compound results in decreased lipid oxidation] which results in decreased abundance of Lipid Peroxides, in Cheek, Mouth Mucosa (PMID 21801490)
- [the compound results in decreased lipid oxidation] which results in decreased abundance of Thiobarbituric Acid Reactive Substances, in Cheek, Mouth Mucosa (PMID 21801490)
- [the compound results in decreased lipid oxidation] which results in decreased abundance of Thiobarbituric Acid Reactive Substances, in Cheek (PMID 37840363)
- the compound results in increased lipid oxidation, in Plasma (PMID 21801490, 37840363)
- [the compound results in increased lipid oxidation] which results in increased abundance of Lipid Peroxides, in Plasma (PMID 21801490)
- [the compound results in increased lipid oxidation] which results in increased abundance of Thiobarbituric Acid Reactive Substances, in Plasma (PMID 21801490, 37840363)
- geraniol inhibits the reaction [the compound results in decreased lipid oxidation], in Cheek, Mouth Mucosa (PMID 21801490)
- geraniol inhibits the reaction [[the compound results in decreased lipid oxidation] which results in decreased abundance of Lipid Peroxides], in Cheek, Mouth Mucosa (PMID 21801490)
- geraniol inhibits the reaction [[the compound results in decreased lipid oxidation] which results in decreased abundance of Thiobarbituric Acid Reactive Substances], in Cheek, Mouth Mucosa (PMID 21801490)
- geraniol inhibits the reaction [the compound results in increased lipid oxidation], in Plasma (PMID 21801490)
- geraniol inhibits the reaction [[the compound results in increased lipid oxidation] which results in increased abundance of Lipid Peroxides], in Plasma (PMID 21801490)
- geraniol inhibits the reaction [[the compound results in increased lipid oxidation] which results in increased abundance of Thiobarbituric Acid Reactive Substances], in Plasma (PMID 21801490)
- usnic acid inhibits the reaction [[the compound results in decreased lipid oxidation] which results in decreased abundance of Thiobarbituric Acid Reactive Substances], in Cheek (PMID 37840363)
- usnic acid inhibits the reaction [[the compound results in increased lipid oxidation] which results in increased abundance of Thiobarbituric Acid Reactive Substances], in Plasma (PMID 37840363)
- the compound results in increased negative regulation of glutathione peroxidase activity, in Plasma (PMID 21801490)
- geraniol inhibits the reaction [the compound results in increased negative regulation of glutathione peroxidase activity], in Plasma (PMID 21801490)
- the compound results in increased negative regulation of superoxide dismutase activity, in Plasma (PMID 21801490)
- the compound results in increased negative regulation of superoxide dismutase activity, in Cheek, Mouth Mucosa (PMID 21801490)
- geraniol inhibits the reaction [the compound results in increased negative regulation of superoxide dismutase activity], in Plasma (PMID 21801490)
- geraniol inhibits the reaction [the compound results in increased negative regulation of superoxide dismutase activity], in Cheek, Mouth Mucosa (PMID 21801490)
- the compound results in increased negative regulation of transferase activity, in Liver (PMID 21801490)
- geraniol inhibits the reaction [the compound results in increased negative regulation of transferase activity], in Liver (PMID 21801490)
- the compound results in increased positive regulation of glutathione peroxidase activity, in Cheek, Mouth Mucosa (PMID 21801490)
- geraniol inhibits the reaction [the compound results in increased positive regulation of glutathione peroxidase activity], in Cheek, Mouth Mucosa (PMID 21801490)
- the compound results in increased positive regulation of protein export from nucleus, in Mouth (PMID 21294050)
- [the compound results in increased positive regulation of protein export from nucleus] which affects the localization of BIRC5 protein, in Mouth (PMID 21294050)
- Quercetin inhibits the reaction [the compound results in increased positive regulation of protein export from nucleus], in Mouth (PMID 21294050)
- Quercetin inhibits the reaction [[the compound results in increased positive regulation of protein export from nucleus] which affects the localization of BIRC5 protein], in Mouth (PMID 21294050)
- the compound results in increased positive regulation of transferase activity, in Cheek, Mouth Mucosa (PMID 21801490)
- geraniol inhibits the reaction [the compound results in increased positive regulation of transferase activity], in Cheek, Mouth Mucosa (PMID 21801490)
- the compound affects protein import into nucleus, in Cheek (PMID 33347680)
- [the compound affects protein import into nucleus] which results in decreased import of NFE2L2 protein, in Cheek (PMID 33347680)
- gingerol inhibits the reaction [[the compound affects protein import into nucleus] which results in decreased import of NFE2L2 protein], in Cheek (PMID 33347680)
- the compound results in decreased superoxide dismutase activity, in Plasma (PMID 33347680, 35243731, 37840363)
- the compound results in decreased superoxide dismutase activity, in Cheek (PMID 33347680, 37840363)
- the compound results in decreased superoxide dismutase activity, in Mouth Mucosa (PMID 35243731)
- Cisplatin inhibits the reaction [the compound results in decreased superoxide dismutase activity], in Plasma (PMID 35243731)
- Cisplatin inhibits the reaction [the compound results in decreased superoxide dismutase activity], in Mouth Mucosa (PMID 35243731)
- gingerol inhibits the reaction [the compound results in decreased superoxide dismutase activity], in Plasma (PMID 33347680)
- gingerol inhibits the reaction [the compound results in decreased superoxide dismutase activity], in Cheek (PMID 33347680)
- nerodilol inhibits the reaction [the compound results in decreased superoxide dismutase activity], in Plasma (PMID 35243731)
- nerodilol inhibits the reaction [the compound results in decreased superoxide dismutase activity], in Mouth Mucosa (PMID 35243731)
- usnic acid inhibits the reaction [the compound results in decreased superoxide dismutase activity], in Plasma (PMID 37840363)
- usnic acid inhibits the reaction [the compound results in decreased superoxide dismutase activity], in Cheek (PMID 37840363)
- the compound affects vitamin E metabolic process, in Plasma (PMID 21801490, 33347680, 35243731)
- the compound affects vitamin E metabolic process, in Cheek, Mouth Mucosa (PMID 21801490)
- the compound affects vitamin E metabolic process, in Cheek (PMID 33347680, 37840363)
- the compound affects vitamin E metabolic process, in Mouth Mucosa (PMID 35243731)
- [the compound affects vitamin E metabolic process] which results in decreased abundance of Vitamin E, in Plasma (PMID 21801490, 33347680, 35243731)
- [the compound affects vitamin E metabolic process] which results in increased abundance of Vitamin E, in Cheek, Mouth Mucosa (PMID 21801490)
- [the compound affects vitamin E metabolic process] which results in increased abundance of Vitamin E, in Cheek (PMID 33347680, 37840363)
- [the compound affects vitamin E metabolic process] which results in increased abundance of Vitamin E, in Mouth Mucosa (PMID 35243731)
- Cisplatin inhibits the reaction [[the compound affects vitamin E metabolic process] which results in decreased abundance of Vitamin E], in Plasma (PMID 35243731)
- Cisplatin inhibits the reaction [[the compound affects vitamin E metabolic process] which results in increased abundance of Vitamin E], in Mouth Mucosa (PMID 35243731)
- geraniol inhibits the reaction [the compound affects vitamin E metabolic process], in Plasma (PMID 21801490)
- geraniol inhibits the reaction [the compound affects vitamin E metabolic process], in Cheek, Mouth Mucosa (PMID 21801490)
- geraniol inhibits the reaction [[the compound affects vitamin E metabolic process] which results in decreased abundance of Vitamin E], in Plasma (PMID 21801490)
- geraniol inhibits the reaction [[the compound affects vitamin E metabolic process] which results in increased abundance of Vitamin E], in Cheek, Mouth Mucosa (PMID 21801490)
- gingerol inhibits the reaction [[the compound affects vitamin E metabolic process] which results in decreased abundance of Vitamin E], in Plasma (PMID 33347680)
- gingerol inhibits the reaction [[the compound affects vitamin E metabolic process] which results in increased abundance of Vitamin E], in Cheek (PMID 33347680)
- nerolidol inhibits the reaction [[the compound affects vitamin E metabolic process] which results in decreased abundance of Vitamin E], in Plasma (PMID 35243731)
- nerolidol inhibits the reaction [[the compound affects vitamin E metabolic process] which results in increased abundance of Vitamin E], in Mouth Mucosa (PMID 35243731)
- usnic acid inhibits the reaction [[the compound affects vitamin E metabolic process] which results in decreased abundance of Vitamin E], in Plasma (PMID 37840363)
- usnic acid inhibits the reaction [[the compound affects vitamin E metabolic process] which results in increased abundance of Vitamin E], in Cheek (PMID 37840363)

Compound: 9,10-Dimethyl-1,2-benzanthracene (MeSH D015127)
